Reaction: S-Adenosyl-L-methionine + Thiocyanate <-> S-Adenosyl-L-homocysteine + Methyl thiocyanate (SABIO-RK)

Arabidopsis thaliana: methyl halide transferase (EC 2.1.1.165), HOL2 (O80562). Source: Arabidopsis HARMLESS TO OZONE LAYER protein methylates a glucosinolate breakdown product and functions in resistance to Pseudomonas syringae pv. maculicola (PMID 19419967).
  S-Adenosyl-L-methionine + Thiocyanate => S-Adenosyl-L-homocysteine + Methyl thiocyanate; recombinant; 25 °C; kcat 7e+06 ± 2.7e+05 s^-1, concentration(Thiocyanate) 0.0013 to 0.02 M, concentration(S-Adenosyl-L-methionine) 0.0005 M, Km(Thiocyanate) 0.0018 ± 4.9e-05 M, Vmax 0.00026 ± 1e-05 mol s^-1 g^-1, concentration(unknown compound) 0.021 mg/ml, kcat/Km(Thiocyanate) 3.8e+09 M^-1 s^-1
Arabidopsis thaliana: methyl halide transferase (EC 2.1.1.165), HOL1 (Q0WP12). Source: Arabidopsis HARMLESS TO OZONE LAYER protein methylates a glucosinolate breakdown product and functions in resistance to Pseudomonas syringae pv. maculicola (PMID 19419967).
  Thiocyanate + S-Adenosyl-L-methionine => Methyl thiocyanate + S-Adenosyl-L-homocysteine; recombinant; 25 °C; Km(Thiocyanate) 6.2e-05 ± 1.2e-07 M, concentration(S-Adenosyl-L-methionine) 0.0005 M, concentration(unknown compound) 0.021 mg/ml, concentration(Thiocyanate) 1.6e-05 to 0.00025 M, Vmax 0.0022 ± 0.00012 mol s^-1 g^-1, kcat/Km(Thiocyanate) 9.4e+11 M^-1 s^-1, kcat 5.8e+07 ± 4e+06 s^-1
Arabidopsis thaliana: methyl halide transferase (EC 2.1.1.165), HOL3 (Q6AWU6). Source: Arabidopsis HARMLESS TO OZONE LAYER protein methylates a glucosinolate breakdown product and functions in resistance to Pseudomonas syringae pv. maculicola (PMID 19419967).
  Thiocyanate + S-Adenosyl-L-methionine => Methyl thiocyanate + S-Adenosyl-L-homocysteine; recombinant; 25 °C; concentration(S-Adenosyl-L-methionine) 0.0005 M, concentration(unknown compound) 0.021 mg/ml, Km(Thiocyanate) 0.0031 ± 0.0002 M, kcat 3e+06 ± 5.5e+05 s^-1, kcat/Km(Thiocyanate) 9.6e+08 M^-1 s^-1, concentration(Thiocyanate) 0.0063 to 0.1 M, Vmax 0.00011 ± 2.1e-05 mol s^-1 g^-1